Category: Sm spliceosomal proteins
Organism: Homo sapiens
Source: HGNC, mainclass

Members (8):
1. SNRPB, SNRPD1, SNRPD2, SNRPD3, SNRPE, SNRPF, SNRPG, SNRPN